C2b-C2b:C2b+*-*+O1a:C2b-C2b
KEGG reaction class RC03188 (atom-type changes at the reaction centre, the different atoms and the matched atoms)

## Substrate-product pairs
* 9-cis-10'-Apo-beta-carotenal / (2E,4E,6E)-7-Hydroxy-4-methylhepta-2,4,6-trienal

## Reactions
* 9-cis-10'-Apo-beta-carotenal + 2 Oxygen <=> Carlactone + (2E,4E,6E)-7-Hydroxy-4-methylhepta-2,4,6-trienal (R10558)

## Orthologs
* carlactone synthase / all-trans-10'-apo-beta-carotenal 13,14-cleaving dioxygenase [EC:1.13.11.69 1.13.11.70] (K17913)
